SynGO synapse annotation of Vgf
Organism: Rattus norvegicus
Type: Gene Ontology causal activity model
Rationale: Supplemental table S1 contains 492 proteins of the PSD fraction identified either by 2D gel electrophoresis followed by MS/MS or by LC-MS/MS. For proteins coming from datasets derived from PSD (detergent-resistant synaptic junctions) preparations without defined selection / enrichment of the pre- or postsynaptic compartment we cannot assign these proteins to excitatory and/or inhibitory nor to the presynapse or / and postsynapse without further information. VGF was orginally identified as an NGF-induced secretory in PC12 cells.. Experimental description: "The PSD was purified from rat forebrain as described previously (Yoshimura and Yamauchi 1997)." p. 760
Gene products: Vgf

Annotated activities:
1. activity of Vgf [PMID 14720225]
   occurs in: synapse (part of forebrain) [PMID 14720225]